Type: synthetic organic

Targets:
A1 receptor [ADORA1] (agonist, selective; pKi 5.0; human; PMID 17632123)
A2A receptor [ADORA2A] (agonist, selective; pKi 5.0; human; PMID 17632123)
A2B receptor [ADORA2B] (agonist, selective; pKi 8.0-8.5; human; PMID 17353435)
A2B receptor [Adora2b] (agonist, selective; pKi 6.5; mouse; PMID 17632123)
A3 receptor [ADORA3] (agonist, selective; pKi 5.0; human; PMID 17632123)

Ligand: BAY 60-6583